trichome monoterpenes biosynthesis

Organisms with evidence: Solanum lycopersicum
Source: MetaCyc

Identifier: PWY-6447
Pathway class: Monoterpenoid Biosynthesis
Expected taxonomic range: Solanaceae
Expected taxonomic range: Solanaceae

Reaction steps:
1. prenyl diphosphate + isopentenyl diphosphate => neryl diphosphate + diphosphate (EC 2.5.1.28; DIMETHYLALLYLCISTRANSFERASE-RXN)
   enzyme: neryl diphosphate synthase [Solanum lycopersicum], encoded by NPDS1 (C1K5M2)
2. neryl diphosphate => (+)-2-carene + diphosphate (RXN-11282)
   enzyme: (+)-2-carene synthase (neryl-diphosphate-cyclizing) [Solanum lycopersicum], encoded by PHS1 (C1K5M3)
3. neryl diphosphate => (-)-α-pinene + diphosphate (RXN-11284)
   enzyme: (-)-α-pinene synthase (neryl-diphosphate-cyclizing) [Solanum lycopersicum], encoded by PHS1 (C1K5M3)
   follows step 1
4. neryl diphosphate => α-phellandrene + diphosphate (RXN-11286)
   enzyme: phellandrene synthase [Solanum lycopersicum], encoded by PHS1 (C1K5M3)
   follows step 1
5. neryl diphosphate => (4S)-limonene + diphosphate (RXN-11288)
   enzyme: (4S)-limonene synthase (neryl-diphosphate-cyclizing) [Solanum lycopersicum], encoded by PHS1 (C1K5M3)
   follows step 1
6. neryl diphosphate => α-terpinene + diphosphate (RXN-11279)
   enzyme: α-terpinene synthase (neryl-diphosphate-cyclizing) [Solanum lycopersicum], encoded by PHS1 (C1K5M3)
   follows step 1
7. neryl diphosphate => β-phellandrene + diphosphate (EC 4.2.3.51; RXN-8584)
   enzyme: β-phellandrene synthase (neryl-diphosphate-cyclizing) [Solanum lycopersicum], encoded by PHS1 (C1K5M3)
   follows step 1

Genes (2): NPDS1, PHS1
